Pathway figure: RNA-seq transcriptomic analysis reveals genes mediating salt tolerance through rapid triggering of ion transporters in a mutant barley
Paper: The RNA-seq transcriptomic analysis reveals genes mediating salt tolerance through rapid triggering of ion transporters in a mutant barley. Sareh Yousefirad, et al. PLoS One. 2020;15(3):e0229513. PMC7080263, F2
Candidate Homo sapiens genes, from OCR of the figure and alias matching: COL14A1, CISH

Caption: It represents one of the KEGG pathway for up-regulated genes in response to 300 mM salt (six hours of exposure) in the salt-tolerant mutant genotype.
